ivy (ZFIN:ZDB-GENE-070117-2135)
GO-CAM causal activity model. Organism: Danio rerio.

Annotated activities:
- ZDB-GENE-070117-2135 acts causally upstream of or within developmental pigmentation [PMID 9007256]